Cep290 (MGI:MGI:2384917)
GO-CAM causal activity model. Organism: Mus musculus.

Annotated activities:
- Cep290 acts causally upstream of or within non-motile cilium assembly (occurs in skeletal muscle myoblast) [mutant phenotype: PMID 24927541]
- Cep290 acts causally upstream of or within non-motile cilium assembly (occurs in kidney medulla collecting duct epithelial cell) [mutant phenotype: PMID 22832925]
- Cep290 acts causally upstream of or within determination of left/right symmetry [mutant phenotype: PMID 25807483]
- Cep290 acts causally upstream of or within kidney development [mutant phenotype: PMID 27002738]
- Cep290 acts causally upstream of or within ciliary transition zone assembly (occurs in kidney epithelial cell) [mutant phenotype: PMID 27002738]
- Cep290 acts causally upstream of or within heart development [mutant phenotype: PMID 25807483]
- Cep290 acts causally upstream of or within regulation of establishment of protein localization [sequence orthology: PMID 24421332]
- Cep290 acts causally upstream of or within establishment or maintenance of cell polarity (occurs in kidney medulla collecting duct epithelial cell) [mutant phenotype: PMID 22832925]
- Cep290 acts causally upstream of or within retina development in camera-type eye (results in development of retina) [mutant phenotype: PMID 21052544]
- Cep290 acts causally upstream of or within photoreceptor cell maintenance (occurs in retina) [genetic interaction, mutant phenotype: PMID 23943788]
- Cep290 has protein binding; input Cep120 [physical interaction: PMID 17920017]
Other statements:
- Cep290 (located in centriolar satellite (part of fibroblast)) [direct assay: PMID 24415959]
- Cep290 (located in centriolar satellite) [direct assay: PMID 24469809]
- Cep290 (located in centriolar satellite) [direct assay: PMID 27979967]
- Cep290 (located in centrosome) [direct assay: PMID 29487109]
- Cep290 (located in ciliary transition zone (part of camera-type eye photoreceptor cell; part of retina)) [direct assay: PMID 22446187]
- Cep290 (located in ciliary transition zone (part of cochlea; part of cochlear inner hair cell)) [direct assay: PMID 22446187]
- Cep290 (located in photoreceptor connecting cilium (part of camera-type eye photoreceptor cell; part of retina)) [direct assay: PMID 23943788]
- Cep290 (located in photoreceptor outer segment (part of retina)) [direct assay: PMID 23943788]
- Cep290 (part of protein-containing complex) [sequence orthology: PMID 24421332]